Phospholipid metabolism in Lactobacillus acidophilus (strain ATCC 700396 / NCK56 / N2 / NCFM)

Class: Lipid metabolism

Member: Phosphate acyltransferase, gene plsX (LBA1308), UniProt Q5FJI7, EC 2.3.1.274
  a fatty acyl-[ACP] + phosphate = an acyl phosphate + holo-[ACP] [RHEA:42292]
  Location: Cytoplasm
  Function: Catalyzes the reversible formation of acyl-phosphate (acyl-PO(4)) from acyl-[acyl-carrier-protein] (acyl-ACP). This enzyme utilizes acyl-ACP as fatty acyl donor, but not acyl-CoA.
  Evidence for the pathway: by sequence model
Member: Glycerol-3-phosphate acyltransferase 1, gene plsY1 (LBA0189), UniProt Q5FMI9, EC 2.3.1.275
  an acyl phosphate + sn-glycerol 3-phosphate = a 1-acyl-sn-glycero-3-phosphate + phosphate [RHEA:34075]
  Location: Cell membrane; Multi-pass membrane protein
  Evidence for the pathway: by sequence model
Member: Glycerol-3-phosphate acyltransferase 2, gene plsY2 (LBA1121), UniProt Q5FK09, EC 2.3.1.275
  an acyl phosphate + sn-glycerol 3-phosphate = a 1-acyl-sn-glycero-3-phosphate + phosphate [RHEA:34075]
  Location: Cell membrane; Multi-pass membrane protein
  Function: Catalyzes the transfer of an acyl group from acyl-phosphate (acyl-PO(4)) to glycerol-3-phosphate (G3P) to form lysophosphatidic acid (LPA). This enzyme utilizes acyl-phosphate as fatty acyl donor, but not acyl-CoA or acyl-ACP.
  Evidence for the pathway: by sequence model
